Curated chemical-gene interactions, Comparative Toxicogenomics Database
Organism: Homo sapiens

The compound results in decreased secretion of protein:
- CGB3 (PMID 12970577)

Interactions in context:
- CYP1A2 protein results in increased metabolism of the compound (PMID 12076521)
- CYP2A6 protein results in increased metabolism of the compound (PMID 12076521)
- CYP2E1 protein results in increased metabolism of the compound (PMID 12076521, 12076522, 18350910)
- CYP3A4 protein results in increased metabolism of the compound (PMID 12076521)
- GSTT1 protein results in increased metabolism of the compound (PMID 12588193)

Compound: bromodichloromethane (MeSH C025191)
